Collagen biosynthesis and modifying enzymes (part 1 of 9)

Organism: Homo sapiens
Source: Reactome R-HSA-1650814; GO: collagen fibril organization (GO:0030199)

The biosynthesis of collagen is a multistep process. Collagen propeptides are cotranslationally translocated into the ER lumen. Propeptides undergo a number of post-translational modifications. Proline and lysine residues may be hydroxylated by prolyl 3-, prolyl 4- and lysyl hydroxylases. 4-hydroxyproline is essential for intramolecular hydrogen bonding and stability of the triple helical collagenous domain. In fibril forming collagens approximately 50% of prolines are 4-hydroxylated; the extent of this and of 3-hydroxyproline and lysine hydroxylation varies between tissues and collagen types (Kivirikko et al. 1972, 1992). Hydroxylysine molecules can form cross-links between collagen molecules in fibrils, and are sites for glycosyl- and galactosylation. Collagen peptides all have non-collagenous domains; collagens within the subclasses have common chain structures. These non-collagenous domains have regulatory functions; some are biologically active when cleaved from the main peptide chain. Fibrillar collagens all have a large triple helical domain (COL1) bordered by N and C terminal extensions, called the N and C propeptides, which are cleaved prior to formation of the collagen fibril. The C propeptide, also called the NC1 domain, is highly conserved. It directs chain association during intracellular assembly of the procollagen molecule from three collagen propeptide alpha chains (Hulmes 2002). The N-propeptide has a short linker (NC2) connecting the main triple helix to a short minor one (COL2) and a globular N-terminal region NC3. NC3 domains are variable both in size and the domains they contain.
Collagen propeptides typically undergo a number of post-translational modifications. Proline and lysine residues are hydroxylated by prolyl 3-, prolyl 4- and lysyl hydroxylases. 4-hydroxyproline is essential for intramolecular hydrogen bonding and stability of the triple helical collagenous domain. Prolyl 4-hydroxylase may also have a role in alpha chain association as no association of the C-propeptides of type XII collagen was seen in the presence of prolyl 4-hydroxylase inhibitors (Mazzorana et al. 1993, 1996). In fibril forming collagens approximately 50% of prolines are 4-hydroxylated; the extent of this is species dependent, lower hydroxylation correlating with lower ambient temperature and thermal stability (Cohen-Solal et al. 1986, Notbohm et al. 1992). Similarly the extent of 3-hydroxyproline and lysine hydroxylation varies between tissues and collagen types (Kivirikko et al. 1992). Hydroxylysine molecules can form cross-links between collagen molecules in fibrils, and are sites for glycosyl- and galactosylation.
Collagen molecules fold and assemble through a series of distinct intermediates (Bulleid 1996). Individual collagen polypeptide chains are translocated co-translationally across the membrane of the endoplasmic reticulum (ER). Intra-chain disulfide bonds are formed within the N-propeptide, and hydroxylation of proline and lysine residues occurs within the triple helical domain (Kivirikko et al. 1992). When the peptide chain is fully translocated into the ER lumen the C-propeptide folds, the conformation being stabilized by intra-chain disulfide bonds (Doege and Fessler 1986). Pro alpha-chains associate via the C-propeptides (Byers et al. 1975, Bachinger et al. 1978), or NC2 domains for FACIT family collagens (Boudko et al. 2008) to form an initial trimer which can be stabilized by the formation of inter-chain disulfide bonds (Schofield et al. 1974, Olsen et al. 1976), though these are not a prerequisite for further folding (Bulleid et al. 1996). The triple helix then nucleates and folds in a C- to N- direction. The association of the individual chains and subsequent triple helix formation are distinct steps (Bachinger et al. 1980). The N-propeptides associate and in some cases form inter-chain disulfide bonds (Bruckner et al., 1978). Procollagen is released via carriers into the exracellular space (Canty & Kadler 2005). Fibrillar procollagens undergo removal of the C- and N-propeptides by procollagen C and N proteinases respectively, both Zn2+ dependent metalloproteinases. Propeptide processing is a required step for normal collagen I and III fibril formation, but collagens can retain some or all of their non-collagenous propeptides. Retained collagen type V and XI N-propeptides contribute to the control of fibril growth by sterically limiting lateral molecule addition (Fichard et al. 1995). Processed fibrillar procollagen is termed tropocollagen, which is considered to be the unit of higher order fibrils and fibres. Tropocollagens of the fibril forming collagens I, II, III, V and XI sponteneously aggregate in vitro in a manner that has been compared with crystallization, commencing with a nucleation event followed by subsequent organized aggregation (Silver et al. 1992, Prockop & Fertala 1998). Fibril formation is stabilized by lysyl oxidase catalyzed crosslinks between adjacent molecules (Siegel & Fu 1976).
PMID: 1466761, 9724611, 12064927, 15788652, 8535602, 8694764, 710449, 1409713, 4366267, 7398630, 14698617, 8428977, 17550969, 710450, 3722183, 182083, 5046811, 8910551, 3956164, 18845531, 9401, 171650

Part of: Collagen formation
Contains the pathways:
- Collagen chain trimerization

Steps, following the curated links (steps without a link are placed after those that make their inputs), 23 in all:

(1) Procollagen lysyl hydroxylases convert collagen lysines to 5-hydroxylysines
Inputs: Lysyl hydroxylases:Lysyl hydroxylase procollagen substrates [endoplasmic reticulum membrane] + O2 [endoplasmic reticulum lumen] + 2OG [endoplasmic reticulum lumen]
Outputs: Lysyl hydroxylases:Lysyl hydroxylated collagen propeptides [endoplasmic reticulum lumen] + SUCCA [endoplasmic reticulum lumen] + CO2 [endoplasmic reticulum lumen]
Catalyst: Lysyl hydroxylases [endoplasmic reticulum membrane], procollagen-lysine 5-dioxygenase activity (EC 1.14.11.4)
Lysyl hydroxylase (LH) (E.C. 1.14.11.4) is a dimeric enzyme that catalyzes the formation of (2S,5R)-5-hydroxylysyl residues (5-Hyl) in proteins (reviewed in Myllyharju & Kivirikko 2001) within a peptide linkage at the Y position of the repeating X-Y-Gly sequence motif. The extent of 5-Hyl formation is much more variable than that of hydroxyproline. It varies between collagen types, tissues and by physiological state (Miller 1984). 5-Hyl content also differs between the helical and telopeptide domains. This and the observation that purified lysyl hydroxylase failed to hydroxylate Lys in the telopeptide domains has led to speculation that there are separate enzymes responsible for Lys hydroxylation in the helical and telopeptide domains (Royce & Barnes 1985, Gerriets et al. 1993). The LH2b isoform may be the telopeptide-specific form (Pornprasertsuk et al. 2004).
In human type I collagen, there are 38 residues of Lys in each alpha-1 chain (36 in the helical domain, 1 each in the C- and N-telopeptide domains) and 31 in each alpha-2 chain (30 in the helical domain,1 in the N-telopeptide and none in the C-telopeptide domains) (Yamauchi & Shiiba 2002).
LH requires ferrous iron, oxygen, 2-oxoglutarate, and ascorbate. The hydroxylation reaction occurs during collagen biosynthesis in the ER as a co- and post-translational event, before triple helix formation. Three LH isoforms have been characterized in humans, encoded by the genes PLOD1-3. The isoforms appear to have preferences for certain collagen types, e.g. LH3 preferentially binds collagen types IV, VI, XI and XII (Myllyla et al. 2007). LH3 has galactosyltransferase and glucosyltransferase activities in addition to its lysyl hydroxylase activity (Heikkinen et al. 2000, Wang et al. 2002), a multifunctionality also seen in the single C. elegans orthologue (Wang et al. 2002a, b). Hydroxylysine residues can form stable intermolecular cross-links between collagen molecules in fibrils and also represent sites for glucosyl- and galactosyl- carbohydrate attachment.
In this reaction all collagen subtypes are represented as having a single hydroxylysine.
Where:
  Lysyl hydroxylases:Lysyl hydroxylase procollagen substrates = complex of Lysyl hydroxylase procollagen substrates, Lysyl hydroxylases
  Lysyl hydroxylase procollagen substrates = any of Collagen propeptides, chains, 4-Hyp collagen propeptides, 3,4-Hyp collagen propeptides
  Collagen propeptides, chains = any of COL1A1(23-1464), COL2A1(26-1487), COL3A1(24-1466), COL9A1, COL5A1(38-1838), COL6A1, COL7A1, COL8A1(28-744), COL10A1, COL11A1(36-1806), COL12A1, COL13A1, COL14A1, COL19A1, COL15A1(28-1388), COL16A1, COL17A1(1-1497), COL18A1(24-1754), COL20A1, COL21A1, COL22A1, COL23A1, COL24A1, COL25A1(1-654), COL26A1, COL27A1(42-1860), COL28A1(24-1125), COL1A2(23-1366), COL4A2(26-1712), COL9A2, COL5A2(27-1499), COL6A2, COL8A2, COL11A2(28-1736), COL4A3(29-1670), COL9A3, COL5A3, COL6A3(26-3177), COL4A4, COL4A5, COL6A5, COL4A6, COL6A6, COL4A1(24-1669)
  4-Hyp collagen propeptides = any of 3x4Hyp-COL1A1(23-1464), 3x4Hyp-COL2A1(26-1487), 3x4Hyp-COL3A1(24-1466), 3x4Hyp-COL9A1, 3x4Hyp-COL5A1(38-1838), 3x4Hyp-COL6A1, 3x4Hyp-COL7A1, 3x4Hyp-COL8A1(28-744), 3x4Hyp-COL10A1, 3x4Hyp-COL11A1(36-1806), 3x4Hyp-COL12A1, 3x4Hyp-COL13A1, 3x4Hyp-COL14A1, 3x4Hyp-COL19A1, 3x4Hyp-COL15A1(28-1388), 3x4Hyp-COL16A1, 3x4Hyp-COL17A1(1-1497), 3x4Hyp-COL18A1(24-1754), 3x4Hyp-COL20A1, 3x4Hyp-COL21A1, 3x4Hyp-COL22A1, 3x4Hyp-COL23A1, 3x4Hyp-COL24A1, 3x4Hyp-COL25A1(1-654), 3x4Hyp-COL26A1, 3x4Hyp-COL27A1(42-1860), 3x4Hyp-COL28A1, 3x4Hyp-COL1A2(25-1366), 3x4Hyp-COL4A2(26-1712), 3x4Hyp-COL9A2, 3x4Hyp-COL5A2(27-1499), 3x4Hyp-COL6A2, 3x4Hyp-COL8A2, 3x4Hyp-COL11A2, 3x4Hyp-COL4A3, 3x4Hyp-COL5A3, 3x4Hyp-COL6A3(26-3176), 3x4Hyp-COL9A3, 3x4Hyp-COL4A4, 3x4Hyp-COL4A5, 4Hyp-COL6A5, 3x4Hyp-COL4A6, 4Hyp-COL6A6, 3x4Hyp-COL4A1(28-1669)
  3x4Hyp-COL1A1(23-1464): with 3 x (2S,4R)-4-hydroxyproline
  3x4Hyp-COL2A1(26-1487): with 3 x (2S,4R)-4-hydroxyproline
  3x4Hyp-COL3A1(24-1466): with 3 x (2S,4R)-4-hydroxyproline
  3x4Hyp-COL9A1: with 3 x (2S,4R)-4-hydroxyproline
  3x4Hyp-COL5A1(38-1838): with 3 x (2S,4R)-4-hydroxyproline
  3x4Hyp-COL6A1: with 3 x (2S,4R)-4-hydroxyproline
  3x4Hyp-COL7A1: with 3 x (2S,4R)-4-hydroxyproline
  3x4Hyp-COL8A1(28-744): with 3 x (2S,4R)-4-hydroxyproline
  3x4Hyp-COL10A1: with 3 x (2S,4R)-4-hydroxyproline
  3x4Hyp-COL11A1(36-1806): with 3 x (2S,4R)-4-hydroxyproline
  3x4Hyp-COL12A1: with 3 x (2S,4R)-4-hydroxyproline
  3x4Hyp-COL13A1: with 3 x (2S,4R)-4-hydroxyproline
  3x4Hyp-COL14A1: with 3 x (2S,4R)-4-hydroxyproline
  3x4Hyp-COL19A1: with 3 x (2S,4R)-4-hydroxyproline
  3x4Hyp-COL15A1(28-1388): with 3 x (2S,4R)-4-hydroxyproline
  3x4Hyp-COL16A1: with 3 x (2S,4R)-4-hydroxyproline
  3x4Hyp-COL17A1(1-1497): with 3 x (2S,4R)-4-hydroxyproline
  3x4Hyp-COL18A1(24-1754): with 3 x (2S,4R)-4-hydroxyproline
  3x4Hyp-COL20A1: with 3 x (2S,4R)-4-hydroxyproline
  3x4Hyp-COL21A1: with 3 x (2S,4R)-4-hydroxyproline
  3x4Hyp-COL22A1: with 3 x (2S,4R)-4-hydroxyproline
  3x4Hyp-COL23A1: with 3 x (2S,4R)-4-hydroxyproline
  3x4Hyp-COL24A1: with 3 x (2S,4R)-4-hydroxyproline
  3x4Hyp-COL25A1(1-654): with 3 x (2S,4R)-4-hydroxyproline
  3x4Hyp-COL26A1: with 3 x (2S,4R)-4-hydroxyproline
  3x4Hyp-COL27A1(42-1860): with 3 x (2S,4R)-4-hydroxyproline
  3x4Hyp-COL28A1: with 3 x (2S,4R)-4-hydroxyproline
  3x4Hyp-COL1A2(25-1366): with 3 x (2S,4R)-4-hydroxyproline
  3x4Hyp-COL4A2(26-1712): with 3 x (2S,4R)-4-hydroxyproline
  3x4Hyp-COL9A2: with 3 x (2S,4R)-4-hydroxyproline
  3x4Hyp-COL5A2(27-1499): with 3 x (2S,4R)-4-hydroxyproline
  3x4Hyp-COL6A2: with 3 x (2S,4R)-4-hydroxyproline
  3x4Hyp-COL8A2: with 3 x (2S,4R)-4-hydroxyproline
  3x4Hyp-COL11A2: with 3 x (2S,4R)-4-hydroxyproline
  3x4Hyp-COL4A3: with 3 x (2S,4R)-4-hydroxyproline
  3x4Hyp-COL5A3: with 3 x (2S,4R)-4-hydroxyproline
  3x4Hyp-COL6A3(26-3176): with 3 x (2S,4R)-4-hydroxyproline
  3x4Hyp-COL9A3: with 3 x (2S,4R)-4-hydroxyproline
  3x4Hyp-COL4A4: with 3 x (2S,4R)-4-hydroxyproline
  3x4Hyp-COL4A5: with 3 x (2S,4R)-4-hydroxyproline
  4Hyp-COL6A5: with (2S,4R)-4-hydroxyproline
  3x4Hyp-COL4A6: with 3 x (2S,4R)-4-hydroxyproline
  4Hyp-COL6A6: with (2S,4R)-4-hydroxyproline
  3x4Hyp-COL4A1(28-1669): with 3 x (2S,4R)-4-hydroxyproline
  3,4-Hyp collagen propeptides = any of 3x4Hyp-3Hyp-COL1A1(23-1464), 3x4Hyp-3Hyp-COL2A1(26-1487), 3x4Hyp-3Hyp-COL3A1(24-1466), 3x4Hyp-3Hyp-COL5A1(38-1838), 3x4Hyp-3Hyp-COL6A1, 3x4Hyp-3Hyp-COL7A1, 3x4Hyp-3Hyp-COL1A2(23-1366), 3x4Hyp-3Hyp-COL4A2(26-1712), 3x4Hyp-3Hyp-COL5A2(27-1499), 3x4Hyp-3Hyp-COL6A2, 3x4Hyp-3Hyp-COL8A2, 3x4Hyp-3Hyp-COL11A2, 3x4Hyp-3Hyp-COL4A3, 3Hyp-4Hyp-COL9A3, 3x4Hyp-3Hyp-COL5A3, 3x4Hyp-3Hyp-COL6A3(26-3177), 3x4Hyp-3Hyp-COL4A4, 3x4Hyp-3Hyp-COL4A5, 3Hyp-4Hyp-COL6A5, 3x4Hyp-3Hyp-COL4A6, 3Hyp-4Hyp-COL6A6, 3x4Hyp-3Hyp-COL9A1, 3x4Hyp-3Hyp-COL8A1(28-744), 3x4Hyp-3Hyp-COL10A1, 3x4Hyp-3Hyp-COL11A1(36-1806), 3x4Hyp-3Hyp-COL12A1, 3x4Hyp-3Hyp-COL13A1, 3x4Hyp-3Hyp-COL14A1, 3x4Hyp-3Hyp-COL19A1, 3x4Hyp-3Hyp-COL15A1(28-1388), 3x4Hyp-3Hyp-COL16A1, 3x4Hyp-3Hyp-COL17A1(1-1497), 3x4Hyp-3Hyp-COL18A1(24-1754), 3x4Hyp-3Hyp-COL20A1, 3x4Hyp-3Hyp-COL21A1, 3x4Hyp-3Hyp-COL22A1, 3x4Hyp-3Hyp-COL23A1, 3x4Hyp-3Hyp-COL24A1, 3x4Hyp-3Hyp-COL25A1(1-654), 3x4Hyp-3Hyp-COL26A1, 3x4Hyp-3Hyp-COL27A1(42-1860), 3x4Hyp-3Hyp-COL28A1, 3x4Hyp-3Hyp-COL9A2, 3x4Hyp-3Hyp-COL4A1(28-1669)
  3x4Hyp-3Hyp-COL1A1(23-1464): with 3 x (2S,4R)-4-hydroxyproline, (2S,3S)-3-hydroxyproline
  3x4Hyp-3Hyp-COL2A1(26-1487): with 3 x (2S,4R)-4-hydroxyproline, (2S,3S)-3-hydroxyproline
  3x4Hyp-3Hyp-COL3A1(24-1466): with 3 x (2S,4R)-4-hydroxyproline, (2S,3S)-3-hydroxyproline
  3x4Hyp-3Hyp-COL5A1(38-1838): with 3 x (2S,4R)-4-hydroxyproline, (2S,3S)-3-hydroxyproline
  3x4Hyp-3Hyp-COL6A1: with 3 x (2S,4R)-4-hydroxyproline, (2S,3S)-3-hydroxyproline
  3x4Hyp-3Hyp-COL7A1: with 3 x (2S,4R)-4-hydroxyproline, (2S,3S)-3-hydroxyproline
  3x4Hyp-3Hyp-COL1A2(23-1366): with 3 x (2S,4R)-4-hydroxyproline, (2S,3S)-3-hydroxyproline
  3x4Hyp-3Hyp-COL4A2(26-1712): with 3 x (2S,4R)-4-hydroxyproline, (2S,3S)-3-hydroxyproline
  3x4Hyp-3Hyp-COL5A2(27-1499): with 3 x (2S,4R)-4-hydroxyproline, (2S,3S)-3-hydroxyproline
  3x4Hyp-3Hyp-COL6A2: with 3 x (2S,4R)-4-hydroxyproline, (2S,3S)-3-hydroxyproline
  3x4Hyp-3Hyp-COL8A2: with 3 x (2S,4R)-4-hydroxyproline, (2S,3S)-3-hydroxyproline
  3x4Hyp-3Hyp-COL11A2: with 3 x (2S,4R)-4-hydroxyproline, (2S,3S)-3-hydroxyproline
  3x4Hyp-3Hyp-COL4A3: with 3 x (2S,4R)-4-hydroxyproline, (2S,3S)-3-hydroxyproline
  3Hyp-4Hyp-COL9A3: with (2S,4R)-4-hydroxyproline, (2S,3S)-3-hydroxyproline
  3x4Hyp-3Hyp-COL5A3: with 3 x (2S,4R)-4-hydroxyproline, (2S,3S)-3-hydroxyproline
  3x4Hyp-3Hyp-COL6A3(26-3177): with 3 x (2S,4R)-4-hydroxyproline, (2S,3S)-3-hydroxyproline
  3x4Hyp-3Hyp-COL4A4: with 3 x (2S,4R)-4-hydroxyproline, (2S,3S)-3-hydroxyproline
  3x4Hyp-3Hyp-COL4A5: with 3 x (2S,4R)-4-hydroxyproline, (2S,3S)-3-hydroxyproline
  3Hyp-4Hyp-COL6A5: with (2S,4R)-4-hydroxyproline, (2S,3S)-3-hydroxyproline
  3x4Hyp-3Hyp-COL4A6: with 3 x (2S,4R)-4-hydroxyproline, (2S,3S)-3-hydroxyproline
  3Hyp-4Hyp-COL6A6: with (2S,4R)-4-hydroxyproline, (2S,3S)-3-hydroxyproline
  3x4Hyp-3Hyp-COL9A1: with 3 x (2S,4R)-4-hydroxyproline, (2S,3S)-3-hydroxyproline
  3x4Hyp-3Hyp-COL8A1(28-744): with 3 x (2S,4R)-4-hydroxyproline, (2S,3S)-3-hydroxyproline
  3x4Hyp-3Hyp-COL10A1: with 3 x (2S,4R)-4-hydroxyproline, (2S,3S)-3-hydroxyproline
  3x4Hyp-3Hyp-COL11A1(36-1806): with 3 x (2S,4R)-4-hydroxyproline, (2S,3S)-3-hydroxyproline
  3x4Hyp-3Hyp-COL12A1: with 3 x (2S,4R)-4-hydroxyproline, (2S,3S)-3-hydroxyproline
  3x4Hyp-3Hyp-COL13A1: with 3 x (2S,4R)-4-hydroxyproline, (2S,3S)-3-hydroxyproline
  3x4Hyp-3Hyp-COL14A1: with 3 x (2S,4R)-4-hydroxyproline, (2S,3S)-3-hydroxyproline
  3x4Hyp-3Hyp-COL19A1: with 3 x (2S,4R)-4-hydroxyproline, (2S,3S)-3-hydroxyproline
  3x4Hyp-3Hyp-COL15A1(28-1388): with 3 x (2S,4R)-4-hydroxyproline, (2S,3S)-3-hydroxyproline
  3x4Hyp-3Hyp-COL16A1: with 3 x (2S,4R)-4-hydroxyproline, (2S,3S)-3-hydroxyproline
  3x4Hyp-3Hyp-COL17A1(1-1497): with 3 x (2S,4R)-4-hydroxyproline, (2S,3S)-3-hydroxyproline
  3x4Hyp-3Hyp-COL18A1(24-1754): with 3 x (2S,4R)-4-hydroxyproline, (2S,3S)-3-hydroxyproline
  3x4Hyp-3Hyp-COL20A1: with 3 x (2S,4R)-4-hydroxyproline, (2S,3S)-3-hydroxyproline
  3x4Hyp-3Hyp-COL21A1: with 3 x (2S,4R)-4-hydroxyproline, (2S,3S)-3-hydroxyproline
  3x4Hyp-3Hyp-COL22A1: with 3 x (2S,4R)-4-hydroxyproline, (2S,3S)-3-hydroxyproline
  3x4Hyp-3Hyp-COL23A1: with 3 x (2S,4R)-4-hydroxyproline, (2S,3S)-3-hydroxyproline
  3x4Hyp-3Hyp-COL24A1: with 3 x (2S,4R)-4-hydroxyproline, (2S,3S)-3-hydroxyproline
  3x4Hyp-3Hyp-COL25A1(1-654): with 3 x (2S,4R)-4-hydroxyproline, (2S,3S)-3-hydroxyproline
  3x4Hyp-3Hyp-COL26A1: with 3 x (2S,4R)-4-hydroxyproline, (2S,3S)-3-hydroxyproline
  3x4Hyp-3Hyp-COL27A1(42-1860): with 3 x (2S,4R)-4-hydroxyproline, (2S,3S)-3-hydroxyproline
  3x4Hyp-3Hyp-COL28A1: with 3 x (2S,4R)-4-hydroxyproline, (2S,3S)-3-hydroxyproline
  3x4Hyp-3Hyp-COL9A2: with 3 x (2S,4R)-4-hydroxyproline, (2S,3S)-3-hydroxyproline
  3x4Hyp-3Hyp-COL4A1(28-1669): with 3 x (2S,4R)-4-hydroxyproline, (2S,3S)-3-hydroxyproline
  Lysyl hydroxylases = any of PLOD1:Fe2+ dimer, PLOD2:Fe2+ dimer, PLOD3:Fe2+ dimer
  PLOD1:Fe2+ dimer = complex of 2 PLOD1, 2 Fe2+
  PLOD2:Fe2+ dimer = complex of 2 PLOD2, 2 Fe2+
  PLOD3:Fe2+ dimer = complex of 2 PLOD3, 2 Fe2+
  2OG = 2-oxoglutarate(2-)
  Lysyl hydroxylases:Lysyl hydroxylated collagen propeptides = complex of Lysyl hydroxylated collagen propeptides, Lysyl hydroxylases
  Lysyl hydroxylated collagen propeptides = any of 5-Hyl collagen propeptides, 3,4-Hyp 5-Hyl collagen propeptides, 4-Hyp, 5-Hyl collagen propeptides
  5-Hyl collagen propeptides = any of 5Hyl-COL1A1(23-1464), 5Hyl-COL2A1(26-1487), 5Hyl-COL3A1(24-1466), 5Hyl-COL5A1(38-1838), 5Hyl-COL6A1, 5Hyl-COL7A1, 5Hyl-COL1A2(23-1366), 5Hyl-COL4A2(26-1712), 5Hyl-COL5A2(27-1499), 5Hyl-COL6A2, 5Hyl-COL8A2, 5Hyl-COL4A3, COL9A3, 5Hyl-COL5A3, 5Hyl-COL6A3(26-3177), 5Hyl-COL4A4, 5Hyl-COL4A5, 5Hyl-COL6A5, 5Hyl-COL4A6, 5Hyl-COL9A1, 5Hyl-COL8A1(28-744), 5Hyl-COL10A1, 5Hyl-COL11A1(36-1806), 5Hyl-COL12A1, 5Hyl-COL13A1, 5Hyl-COL14A1, 5Hyl-COL19A1, 5Hyl-COL15A1(28-1388), 5Hyl-COL16A1, 5Hyl-COL17A1(1-1497), 5Hyl-COL18A1(24-1754), 5Hyl-COL20A1, 5Hyl-COL21A1, 5Hyl-COL22A1, 5Hyl-COL23A1, 5Hyl-COL24A1, 5Hyl-COL25A1(1-654), 5Hyl-COL26A1, 5Hyl-COL27A1(42-1860), 5Hyl-COL28A1, 5Hyl-COL9A2, 5Hyl-COL11A2, 5Hyl-COL6A6, 5Hyl-COL4A1(28-1669)
  5Hyl-COL1A1(23-1464): with (2S,5R)-5-hydroxylysine
  5Hyl-COL2A1(26-1487): with (2S,5R)-5-hydroxylysine
  5Hyl-COL3A1(24-1466): with (2S,5R)-5-hydroxylysine
  5Hyl-COL5A1(38-1838): with (2S,5R)-5-hydroxylysine
  5Hyl-COL6A1: with (2S,5R)-5-hydroxylysine
  5Hyl-COL7A1: with (2S,5R)-5-hydroxylysine
  5Hyl-COL1A2(23-1366): with (2S,5R)-5-hydroxylysine
  5Hyl-COL4A2(26-1712): with (2S,5R)-5-hydroxylysine
  5Hyl-COL5A2(27-1499): with (2S,5R)-5-hydroxylysine
  5Hyl-COL6A2: with (2S,5R)-5-hydroxylysine
  5Hyl-COL8A2: with (2S,5R)-5-hydroxylysine
  5Hyl-COL4A3: with (2S,5R)-5-hydroxylysine
  5Hyl-COL5A3: with (2S,5R)-5-hydroxylysine
  5Hyl-COL6A3(26-3177): with (2S,5R)-5-hydroxylysine
  5Hyl-COL4A4: with (2S,5R)-5-hydroxylysine
  5Hyl-COL4A5: with (2S,5R)-5-hydroxylysine
  5Hyl-COL6A5: with (2S,5R)-5-hydroxylysine
  5Hyl-COL4A6: with (2S,5R)-5-hydroxylysine
  5Hyl-COL9A1: with (2S,5R)-5-hydroxylysine
  5Hyl-COL8A1(28-744): with (2S,5R)-5-hydroxylysine
  5Hyl-COL10A1: with (2S,5R)-5-hydroxylysine
  5Hyl-COL11A1(36-1806): with (2S,5R)-5-hydroxylysine
  5Hyl-COL12A1: with (2S,5R)-5-hydroxylysine
  5Hyl-COL13A1: with (2S,5R)-5-hydroxylysine
  5Hyl-COL14A1: with (2S,5R)-5-hydroxylysine
  5Hyl-COL19A1: with (2S,5R)-5-hydroxylysine
  5Hyl-COL15A1(28-1388): with (2S,5R)-5-hydroxylysine
  5Hyl-COL16A1: with (2S,5R)-5-hydroxylysine
  5Hyl-COL17A1(1-1497): with (2S,5R)-5-hydroxylysine
  5Hyl-COL18A1(24-1754): with (2S,5R)-5-hydroxylysine
  5Hyl-COL20A1: with (2S,5R)-5-hydroxylysine
  5Hyl-COL21A1: with (2S,5R)-5-hydroxylysine
  5Hyl-COL22A1: with (2S,5R)-5-hydroxylysine
  5Hyl-COL23A1: with (2S,5R)-5-hydroxylysine
  5Hyl-COL24A1: with (2S,5R)-5-hydroxylysine
  5Hyl-COL25A1(1-654): with (2S,5R)-5-hydroxylysine
  5Hyl-COL26A1: with (2S,5R)-5-hydroxylysine
  5Hyl-COL27A1(42-1860): with (2S,5R)-5-hydroxylysine
  5Hyl-COL28A1: with (2S,5R)-5-hydroxylysine
  5Hyl-COL9A2: with (2S,5R)-5-hydroxylysine
  5Hyl-COL11A2: with (2S,5R)-5-hydroxylysine
  5Hyl-COL6A6: with (2S,5R)-5-hydroxylysine
  5Hyl-COL4A1(28-1669): with (2S,5R)-5-hydroxylysine
  3,4-Hyp 5-Hyl collagen propeptides = any of 3x4Hyp-3Hyp-5Hyl-COL1A1(23-1464), 3x4Hyp-3Hyp-5Hyl-COL2A1(26-1487), 3x4Hyp-3Hyp-5Hyl-COL3A1(24-1466), 3x4Hyp-3Hyp-5Hyl-COL5A1(38-1838), 3x4Hyp-3Hyp-5Hyl-COL6A1, 3x4Hyp-3Hyp-5Hyl-COL7A1, 3x4Hyp-3Hyp-5Hyl-COL1A2(23-1366), 3x4Hyp-3Hyp-5Hyl-COL4A2(26-1712), 3x4Hyp-3Hyp-5Hyl-COL9A2, 3x4Hyp-3Hyp-5Hyl-COL5A2(27-1499), 3x4Hyp-3Hyp-5Hyl-COL6A2, 3x4Hyp-3Hyp-5Hyl-COL8A2, 3x4Hyp-3Hyp-5Hyl-COL4A3(29-1670), 3x4Hyp-3Hyp-5Hyl-COL9A3, 3,4-Hyp 5-Hyl collagen alpha-3(V) propeptide (COL5A3), 3x4Hyp-3Hyp-5Hyl-COL6A3(26-3177), 3x4Hyp-3Hyp-5Hyl-COL4A4, 3x4Hyp-3Hyp-5Hyl-COL4A5, 3Hyp-4Hyp-5Hyl-COL6A5, 3x4Hyp-3Hyp-5Hyl-COL4A6, 3Hyp-4Hyp-5Hyl-COL6A6, 3x4Hyp-3Hyp-5Hyl-COL9A1, 3x4Hyp-3Hyp-5Hyl-COL8A1(28-744), 3x4Hyp-3Hyp-5Hyl-COL10A1, 3x4Hyp-3Hyp-5Hyl-COL11A1(36-1806), 3x4Hyp-3Hyp-5Hyl-COL12A1, 3x4Hyp-3Hyp-5Hyl-COL13A1, 3x4Hyp-3Hyp-5Hyl-COL14A1, 3x4Hyp-3Hyp-5Hyl-COL19A1, 3x4Hyp-3Hyp-5Hyl-COL15A1(28-1388), 3x4Hyp-3Hyp-5Hyl-COL16A1, 3x4Hyp-3Hyp-5Hyl-COL17A1(1-1497), 3x4Hyp-3Hyp-5Hyl-COL18A1(24-1754), 3x4Hyp-3Hyp-5Hyl-COL20A1, 3x4Hyp-3Hyp-5Hyl-COL21A1, 3x4Hyp-3Hyp-5Hyl-COL22A1, 3x4Hyp-3Hyp-5Hyl-COL23A1, 3x4Hyp-3Hyp-5Hyl-COL24A1, 3x4Hyp-3Hyp-5Hyl-COL25A1(1-654), 3x4Hyp-3Hyp-5Hyl-COL26A1, 3x4Hyp-3Hyp-5Hyl-COL27A1(42-1860), 3x4Hyp-3Hyp-5Hyl-COL28A1, 3x4Hyp-3Hyp-5Hyl-COL11A2, 3x4Hyp-3Hyp-5Hyl-COL4A1(28-1669)
  3x4Hyp-3Hyp-5Hyl-COL1A1(23-1464): with 3 x (2S,4R)-4-hydroxyproline, (2S,3S)-3-hydroxyproline, (2S,5R)-5-hydroxylysine
  3x4Hyp-3Hyp-5Hyl-COL2A1(26-1487): with 3 x (2S,4R)-4-hydroxyproline, (2S,3S)-3-hydroxyproline, (2S,5R)-5-hydroxylysine
  3x4Hyp-3Hyp-5Hyl-COL3A1(24-1466): with 3 x (2S,4R)-4-hydroxyproline, (2S,3S)-3-hydroxyproline, (2S,5R)-5-hydroxylysine
  3x4Hyp-3Hyp-5Hyl-COL5A1(38-1838): with 3 x (2S,4R)-4-hydroxyproline, (2S,3S)-3-hydroxyproline, (2S,5R)-5-hydroxylysine
  3x4Hyp-3Hyp-5Hyl-COL6A1: with 3 x (2S,4R)-4-hydroxyproline, (2S,3S)-3-hydroxyproline, (2S,5R)-5-hydroxylysine
  3x4Hyp-3Hyp-5Hyl-COL7A1: with 3 x (2S,4R)-4-hydroxyproline, (2S,3S)-3-hydroxyproline, (2S,5R)-5-hydroxylysine
  3x4Hyp-3Hyp-5Hyl-COL1A2(23-1366): with 3 x (2S,4R)-4-hydroxyproline, (2S,3S)-3-hydroxyproline, (2S,5R)-5-hydroxylysine
  3x4Hyp-3Hyp-5Hyl-COL4A2(26-1712): with 3 x (2S,4R)-4-hydroxyproline, (2S,3S)-3-hydroxyproline, (2S,5R)-5-hydroxylysine
  3x4Hyp-3Hyp-5Hyl-COL9A2: with 3 x (2S,4R)-4-hydroxyproline, (2S,3S)-3-hydroxyproline, (2S,5R)-5-hydroxylysine
  3x4Hyp-3Hyp-5Hyl-COL5A2(27-1499): with 3 x (2S,4R)-4-hydroxyproline, (2S,3S)-3-hydroxyproline, (2S,5R)-5-hydroxylysine
  3x4Hyp-3Hyp-5Hyl-COL6A2: with 3 x (2S,4R)-4-hydroxyproline, (2S,3S)-3-hydroxyproline, (2S,5R)-5-hydroxylysine
  3x4Hyp-3Hyp-5Hyl-COL8A2: with 3 x (2S,4R)-4-hydroxyproline, (2S,3S)-3-hydroxyproline, (2S,5R)-5-hydroxylysine
  3x4Hyp-3Hyp-5Hyl-COL4A3(29-1670): with 3 x (2S,4R)-4-hydroxyproline, (2S,3S)-3-hydroxyproline, (2S,5R)-5-hydroxylysine
  3x4Hyp-3Hyp-5Hyl-COL9A3: with (2S,3S)-3-hydroxyproline, 3 x (2S,4R)-4-hydroxyproline, (2S,5R)-5-hydroxylysine
  3,4-Hyp 5-Hyl collagen alpha-3(V) propeptide (COL5A3): with 3 x (2S,4R)-4-hydroxyproline, (2S,3S)-3-hydroxyproline, (2S,5R)-5-hydroxylysine
  3x4Hyp-3Hyp-5Hyl-COL6A3(26-3177): with 3 x (2S,4R)-4-hydroxyproline, (2S,3S)-3-hydroxyproline, (2S,5R)-5-hydroxylysine
  3x4Hyp-3Hyp-5Hyl-COL4A4: with 3 x (2S,4R)-4-hydroxyproline, (2S,3S)-3-hydroxyproline, (2S,5R)-5-hydroxylysine
  3x4Hyp-3Hyp-5Hyl-COL4A5: with 3 x (2S,4R)-4-hydroxyproline, (2S,3S)-3-hydroxyproline, (2S,5R)-5-hydroxylysine
  3Hyp-4Hyp-5Hyl-COL6A5: with (2S,4R)-4-hydroxyproline, (2S,3S)-3-hydroxyproline, (2S,5R)-5-hydroxylysine
  3x4Hyp-3Hyp-5Hyl-COL4A6: with 3 x (2S,4R)-4-hydroxyproline, (2S,3S)-3-hydroxyproline, (2S,5R)-5-hydroxylysine
  3Hyp-4Hyp-5Hyl-COL6A6: with (2S,4R)-4-hydroxyproline, (2S,3S)-3-hydroxyproline, (2S,5R)-5-hydroxylysine
  3x4Hyp-3Hyp-5Hyl-COL9A1: with 3 x (2S,4R)-4-hydroxyproline, (2S,3S)-3-hydroxyproline, (2S,5R)-5-hydroxylysine
  3x4Hyp-3Hyp-5Hyl-COL8A1(28-744): with 3 x (2S,4R)-4-hydroxyproline, (2S,3S)-3-hydroxyproline, (2S,5R)-5-hydroxylysine
  3x4Hyp-3Hyp-5Hyl-COL10A1: with 3 x (2S,4R)-4-hydroxyproline, (2S,3S)-3-hydroxyproline, (2S,5R)-5-hydroxylysine
  3x4Hyp-3Hyp-5Hyl-COL11A1(36-1806): with 3 x (2S,4R)-4-hydroxyproline, (2S,3S)-3-hydroxyproline, (2S,5R)-5-hydroxylysine
  3x4Hyp-3Hyp-5Hyl-COL12A1: with 3 x (2S,4R)-4-hydroxyproline, (2S,3S)-3-hydroxyproline, (2S,5R)-5-hydroxylysine
  3x4Hyp-3Hyp-5Hyl-COL13A1: with 3 x (2S,4R)-4-hydroxyproline, (2S,3S)-3-hydroxyproline, (2S,5R)-5-hydroxylysine
  3x4Hyp-3Hyp-5Hyl-COL14A1: with 3 x (2S,4R)-4-hydroxyproline, (2S,3S)-3-hydroxyproline, (2S,5R)-5-hydroxylysine
  3x4Hyp-3Hyp-5Hyl-COL19A1: with 3 x (2S,4R)-4-hydroxyproline, (2S,3S)-3-hydroxyproline, (2S,5R)-5-hydroxylysine
  3x4Hyp-3Hyp-5Hyl-COL15A1(28-1388): with 3 x (2S,4R)-4-hydroxyproline, (2S,3S)-3-hydroxyproline, (2S,5R)-5-hydroxylysine
  3x4Hyp-3Hyp-5Hyl-COL16A1: with 3 x (2S,4R)-4-hydroxyproline, (2S,3S)-3-hydroxyproline, (2S,5R)-5-hydroxylysine
  3x4Hyp-3Hyp-5Hyl-COL17A1(1-1497): with 3 x (2S,4R)-4-hydroxyproline, (2S,3S)-3-hydroxyproline, (2S,5R)-5-hydroxylysine
  3x4Hyp-3Hyp-5Hyl-COL18A1(24-1754): with 3 x (2S,4R)-4-hydroxyproline, (2S,3S)-3-hydroxyproline, (2S,5R)-5-hydroxylysine
  3x4Hyp-3Hyp-5Hyl-COL20A1: with 3 x (2S,4R)-4-hydroxyproline, (2S,3S)-3-hydroxyproline, (2S,5R)-5-hydroxylysine
  3x4Hyp-3Hyp-5Hyl-COL21A1: with 3 x (2S,4R)-4-hydroxyproline, (2S,3S)-3-hydroxyproline, (2S,5R)-5-hydroxylysine
  3x4Hyp-3Hyp-5Hyl-COL22A1: with 3 x (2S,4R)-4-hydroxyproline, (2S,3S)-3-hydroxyproline, (2S,5R)-5-hydroxylysine
  3x4Hyp-3Hyp-5Hyl-COL23A1: with 3 x (2S,4R)-4-hydroxyproline, (2S,3S)-3-hydroxyproline, (2S,5R)-5-hydroxylysine
  3x4Hyp-3Hyp-5Hyl-COL24A1: with 3 x (2S,4R)-4-hydroxyproline, (2S,3S)-3-hydroxyproline, (2S,5R)-5-hydroxylysine
  3x4Hyp-3Hyp-5Hyl-COL25A1(1-654): with 3 x (2S,4R)-4-hydroxyproline, (2S,3S)-3-hydroxyproline, (2S,5R)-5-hydroxylysine
  3x4Hyp-3Hyp-5Hyl-COL26A1: with 3 x (2S,4R)-4-hydroxyproline, (2S,3S)-3-hydroxyproline, (2S,5R)-5-hydroxylysine
  3x4Hyp-3Hyp-5Hyl-COL27A1(42-1860): with 3 x (2S,4R)-4-hydroxyproline, (2S,3S)-3-hydroxyproline, (2S,5R)-5-hydroxylysine
  3x4Hyp-3Hyp-5Hyl-COL28A1: with 3 x (2S,4R)-4-hydroxyproline, (2S,3S)-3-hydroxyproline, (2S,5R)-5-hydroxylysine
  3x4Hyp-3Hyp-5Hyl-COL11A2: with 3 x (2S,4R)-4-hydroxyproline, (2S,3S)-3-hydroxyproline, (2S,5R)-5-hydroxylysine
  3x4Hyp-3Hyp-5Hyl-COL4A1(28-1669): with 3 x (2S,4R)-4-hydroxyproline, (2S,3S)-3-hydroxyproline, (2S,5R)-5-hydroxylysine
  4-Hyp, 5-Hyl collagen propeptides = any of 3x4Hyp-5Hyl-COL1A1(23-1464), 3x4Hyp-5Hyl-COL2A1(26-1487), 3x4Hyp-5Hyl-COL3A1(24-1466), 3x4Hyp-5Hyl-COL5A1(38-1838), 3x4Hyp-5Hyl-COL6A1, 3x4Hyp-5Hyl-COL7A1, 3x4Hyp-5Hyl-COL8A1(28-744), 3x4Hyp-5Hyl-COL9A1, 3x4Hyp-5Hyl-COL10A1, 3x4Hyp-5Hyl-COL11A1(36-1806), 3x4Hyp-5Hyl-COL12A1, 3x4Hyp-5Hyl-COL13A1, 3x4Hyp-5Hyl-COL14A1, 3x4Hyp-5Hyl-COL15A1(28-1388), 3x4Hyp-5Hyl-COL16A1, 3x4Hyp-5Hyl-COL17A1(1-1497), 3x4Hyp-5Hyl-COL18A1(24-1754), 3x4Hyp-5Hyl-COL19A1, 3x4Hyp-5Hyl-COL20A1, 3x4Hyp-5Hyl-COL21A1, 3x4Hyp-5Hyl-COL22A1, 3x4Hyp-5Hyl-COL23A1, 3x4Hyp-5Hyl-COL24A1, 3x4Hyp-5Hyl-COL25A1(1-654), 3x4Hyp-5Hyl-COL1A2(23-1366), 3x4Hyp-5Hyl-COL4A2(26-1712), 3x4Hyp-5Hyl-COL5A2(27-1499), 3x4Hyp-5Hyl-COL6A2, 3x4Hyp-5Hyl-COL8A2, 3x4Hyp-5Hyl-COL11A2, 3x4Hyp-5Hyl-COL4A3, 3x4Hyp-5Hyl-COL9A3, 3x4Hyp-5Hyl-COL5A3, 3x4Hyp-5Hyl-COL6A3(26-3177), 3x4Hyp-5Hyl-COL4A4, 3x4Hyp-5Hyl-COL4A5, 4Hyp-5Hyl-COL6A5, 3x4Hyp-5Hyl-COL4A6, 4Hyp-5Hyl-COL6A6, 3x4Hyp-5Hyl-COL26A1, 3x4Hyp-5Hyl-COL27A1(42-1860), 3x4Hyp-5Hyl-COL28A1, 3x4Hyp-5Hyl-COL9A2, 3x4Hyp-5Hyl-COL4A1(28-1669)
  3x4Hyp-5Hyl-COL1A1(23-1464): with 3 x (2S,4R)-4-hydroxyproline, (2S,5R)-5-hydroxylysine
  3x4Hyp-5Hyl-COL2A1(26-1487): with 3 x (2S,4R)-4-hydroxyproline, (2S,5R)-5-hydroxylysine
  3x4Hyp-5Hyl-COL3A1(24-1466): with 3 x (2S,4R)-4-hydroxyproline, (2S,5R)-5-hydroxylysine
  3x4Hyp-5Hyl-COL5A1(38-1838): with 3 x (2S,4R)-4-hydroxyproline, (2S,5R)-5-hydroxylysine
  3x4Hyp-5Hyl-COL6A1: with 3 x (2S,4R)-4-hydroxyproline, (2S,5R)-5-hydroxylysine
  3x4Hyp-5Hyl-COL7A1: with 3 x (2S,4R)-4-hydroxyproline, (2S,5R)-5-hydroxylysine
  3x4Hyp-5Hyl-COL8A1(28-744): with 3 x (2S,4R)-4-hydroxyproline, (2S,5R)-5-hydroxylysine
  3x4Hyp-5Hyl-COL9A1: with 3 x (2S,4R)-4-hydroxyproline, (2S,5R)-5-hydroxylysine
  3x4Hyp-5Hyl-COL10A1: with 3 x (2S,4R)-4-hydroxyproline, (2S,5R)-5-hydroxylysine
  3x4Hyp-5Hyl-COL11A1(36-1806): with 3 x (2S,4R)-4-hydroxyproline, (2S,5R)-5-hydroxylysine
  3x4Hyp-5Hyl-COL12A1: with 3 x (2S,4R)-4-hydroxyproline, (2S,5R)-5-hydroxylysine
  3x4Hyp-5Hyl-COL13A1: with 3 x (2S,4R)-4-hydroxyproline, (2S,5R)-5-hydroxylysine
  3x4Hyp-5Hyl-COL14A1: with 3 x (2S,4R)-4-hydroxyproline, (2S,5R)-5-hydroxylysine
  3x4Hyp-5Hyl-COL15A1(28-1388): with 3 x (2S,4R)-4-hydroxyproline, (2S,5R)-5-hydroxylysine
  3x4Hyp-5Hyl-COL16A1: with 3 x (2S,4R)-4-hydroxyproline, (2S,5R)-5-hydroxylysine
  3x4Hyp-5Hyl-COL17A1(1-1497): with 3 x (2S,4R)-4-hydroxyproline, (2S,5R)-5-hydroxylysine
  3x4Hyp-5Hyl-COL18A1(24-1754): with 3 x (2S,4R)-4-hydroxyproline, (2S,5R)-5-hydroxylysine
  3x4Hyp-5Hyl-COL19A1: with 3 x (2S,4R)-4-hydroxyproline, (2S,5R)-5-hydroxylysine
  3x4Hyp-5Hyl-COL20A1: with 3 x (2S,4R)-4-hydroxyproline, (2S,5R)-5-hydroxylysine
  3x4Hyp-5Hyl-COL21A1: with 3 x (2S,4R)-4-hydroxyproline, (2S,5R)-5-hydroxylysine
  3x4Hyp-5Hyl-COL22A1: with 3 x (2S,4R)-4-hydroxyproline, (2S,5R)-5-hydroxylysine
  3x4Hyp-5Hyl-COL23A1: with 3 x (2S,4R)-4-hydroxyproline, (2S,5R)-5-hydroxylysine
  3x4Hyp-5Hyl-COL24A1: with 3 x (2S,4R)-4-hydroxyproline, (2S,5R)-5-hydroxylysine
  3x4Hyp-5Hyl-COL25A1(1-654): with 3 x (2S,4R)-4-hydroxyproline, (2S,5R)-5-hydroxylysine
  3x4Hyp-5Hyl-COL1A2(23-1366): with 3 x (2S,4R)-4-hydroxyproline, (2S,5R)-5-hydroxylysine
  3x4Hyp-5Hyl-COL4A2(26-1712): with 3 x (2S,4R)-4-hydroxyproline, (2S,5R)-5-hydroxylysine
  3x4Hyp-5Hyl-COL5A2(27-1499): with 3 x (2S,4R)-4-hydroxyproline, (2S,5R)-5-hydroxylysine
  3x4Hyp-5Hyl-COL6A2: with 3 x (2S,4R)-4-hydroxyproline, (2S,5R)-5-hydroxylysine
  3x4Hyp-5Hyl-COL8A2: with 3 x (2S,4R)-4-hydroxyproline, (2S,5R)-5-hydroxylysine
  3x4Hyp-5Hyl-COL11A2: with 3 x (2S,4R)-4-hydroxyproline, (2S,5R)-5-hydroxylysine
  3x4Hyp-5Hyl-COL4A3: with 3 x (2S,4R)-4-hydroxyproline, (2S,5R)-5-hydroxylysine
  3x4Hyp-5Hyl-COL9A3: with 3 x (2S,4R)-4-hydroxyproline, (2S,5R)-5-hydroxylysine
  3x4Hyp-5Hyl-COL5A3: with 3 x (2S,4R)-4-hydroxyproline, (2S,5R)-5-hydroxylysine
  3x4Hyp-5Hyl-COL6A3(26-3177): with 3 x (2S,4R)-4-hydroxyproline, (2S,5R)-5-hydroxylysine
  3x4Hyp-5Hyl-COL4A4: with 3 x (2S,4R)-4-hydroxyproline, (2S,5R)-5-hydroxylysine
  3x4Hyp-5Hyl-COL4A5: with 3 x (2S,4R)-4-hydroxyproline, (2S,5R)-5-hydroxylysine
  4Hyp-5Hyl-COL6A5: with (2S,4R)-4-hydroxyproline, (2S,5R)-5-hydroxylysine
  3x4Hyp-5Hyl-COL4A6: with 3 x (2S,4R)-4-hydroxyproline, (2S,5R)-5-hydroxylysine
  4Hyp-5Hyl-COL6A6: with (2S,4R)-4-hydroxyproline, (2S,5R)-5-hydroxylysine
  3x4Hyp-5Hyl-COL26A1: with 3 x (2S,4R)-4-hydroxyproline, (2S,5R)-5-hydroxylysine
  3x4Hyp-5Hyl-COL27A1(42-1860): with 3 x (2S,4R)-4-hydroxyproline, (2S,5R)-5-hydroxylysine
  3x4Hyp-5Hyl-COL28A1: with 3 x (2S,4R)-4-hydroxyproline, (2S,5R)-5-hydroxylysine
  3x4Hyp-5Hyl-COL9A2: with 3 x (2S,4R)-4-hydroxyproline, (2S,5R)-5-hydroxylysine
  3x4Hyp-5Hyl-COL4A1(28-1669): with 3 x (2S,4R)-4-hydroxyproline, (2S,5R)-5-hydroxylysine
  SUCCA = succinate(2-)
PMID: 12029842, 8244992, 1577494, 15231023, 3931636, 17516569, 10934207, 11896059, 11310942, 6809411, 9582318, 9054364, 12475640
Follows, from another pathway: COL1A2 gene expression is stimulated by p-2S-SMAD3:p-2S-SMAD3:SMAD4 (in SMAD2/SMAD3:SMAD4 heterotrimer regulates transcription)
Leads to: step 2

(2) Lysyl hydroxylated collagen propeptides dissociate from Lysyl hydroxylases
Inputs: Lysyl hydroxylases:Lysyl hydroxylated collagen propeptides [endoplasmic reticulum lumen]
Outputs: Lysyl hydroxylated collagen propeptides [endoplasmic reticulum lumen] + Lysyl hydroxylases [endoplasmic reticulum membrane]
Following the formation of 5-hydroxylysine residues by Lysyl hydroxylase, the modified collagen chain dissociates.
PMID: 6809411
Leads to: step 8, step 3
Leads on, in another pathway, to: Association of procollagen type XIII (in Collagen chain trimerization); Association of procollagen type XIV (in Collagen chain trimerization); Association of procollagen type VI (in Collagen chain trimerization); Association of procollagen type XVI (in Collagen chain trimerization); Association of procollagen type III (in Collagen chain trimerization); Association of procollagen type XIX (in Collagen chain trimerization); Association of procollagen type V (in Collagen chain trimerization); Association of procollagen type XXIV (in Collagen chain trimerization); Association of procollagen type XXVII (in Collagen chain trimerization); Association of procollagen type IV (in Collagen chain trimerization); Association of procollagen type X (in Collagen chain trimerization); Association of procollagen type XVII (in Collagen chain trimerization); Association of procollagen type XXIII (in Collagen chain trimerization); Association of procollagen type XVIII (in Collagen chain trimerization); Association of procollagen type XII (in Collagen chain trimerization); Association of procollagen type XXVI (in Collagen chain trimerization); Association of procollagen type XXI (in Collagen chain trimerization); Association of procollagen type VII (in Collagen chain trimerization); Association of procollagen type XXII (in Collagen chain trimerization); Association of procollagen type II (in Collagen chain trimerization); Association of procollagen type IX (in Collagen chain trimerization); Association of procollagen type XX (in Collagen chain trimerization); Association of procollagen type XV (in Collagen chain trimerization); Association of procollagen type VIII (in Collagen chain trimerization); Association of procollagen type XI (in Collagen chain trimerization); Association of procollagen type I (in Collagen chain trimerization); Association of procollagen type XXV (in Collagen chain trimerization)

(3) PLOD3 binds Lysyl hydroxylated collagen propeptides
Inputs: PLOD3:Fe2+ dimer [endoplasmic reticulum membrane] + Lysyl hydroxylated collagen propeptides [endoplasmic reticulum lumen]
Outputs: PLOD3:Fe2+ dimer:Lysyl hydroxylated collagen propeptides [endoplasmic reticulum membrane]
The ER membrane-associated enzyme PLOD3 has collagen galactosyltransferase activity (Heikkinen et al. 2000, Wang et al. 2002), though whether it physiologically relevant has been questioned (Schegg et al. 2009).
Where:
  PLOD3:Fe2+ dimer:Lysyl hydroxylated collagen propeptides = complex of PLOD3:Fe2+ dimer, Lysyl hydroxylated collagen propeptides
PMID: 10934207, 19075007, 12475640
Leads to: step 4